Pathway figure: Leucine sensing signaling pathway upstream of mTORC1 and the potential role of exercise
Paper: Advances in the Role of Leucine-Sensing in the Regulation of Protein Synthesis in Aging Skeletal Muscle. Yan Zhao, et al. Front Cell Dev Biol. 2021;9:646482. PMC8047301, F3
Candidate Homo sapiens genes, from OCR of the figure and alias matching: FLCN, TSC2, RHEB
Candidate Mus musculus genes, from OCR of the figure and alias matching: Flcn, Tsc2, Rheb

Caption: The leucine sensing signaling pathway upstream of mTORC1 and the potential role of exercise. ➞, activate; ⊣, inhibit; ?, unknown mechanism.
